MNXR186140: reaction in the MetaNetX namespace

Reaction: L-alanyl-5'-AMP (MNXM164863) + ACP (MNXM740696) = AMP (MNXM728294)
Not balanced or not checked.
Compounds:
- L-alanyl-5'-AMP (MNXM164863; chebi:144940), C13H19N6O8P, charge 0, SMILES C[C@H]([NH3+])C(=O)OP(=O)([O-])OC[C@H]1O[C@@H](N2C=NC3=C2N=CN=C3N)[C@H](O)[C@@H]1O
- ACP (MNXM740696; seedM:cpd11493)
- AMP (MNXM728294; chebi:456215), C10H12N5O7P, charge -2, SMILES NC1=NC=NC2=C1N=CN2[C@@H]1O[C@H](COP(=O)([O-])[O-])[C@@H](O)[C@H]1O

The same reaction in each source database:
- ModelSEED rxn45156: ACP + (L-alanyl)adenylate = AMP + H+
